Alanine and Aspartate Metabolism in Salmonella enterica subsp. enterica serovar Typhimurium str. LT2
Subsystem of STM_v1_0, a genome-scale metabolic model of Salmonella enterica subsp. enterica serovar Typhimurium str. LT2. It holds 10 reactions and 12 genes.

- L-Alanine ⇌ D-Alanine in the cytosol. Alanine racemase (EC 5.1.1.1), encoded by alr or dadX.
- D-Alanine + FAD + H2O → FADH2 + Ammonium + Pyruvate in the cytosol. D-Amino acid dehydrogenase (EC 1.4.99.1), encoded by dadA.
- 2-Oxoglutarate + L-Alanine ⇌ L-Glutamate + Pyruvate in the cytosol. L-alanine transaminase (EC 2.6.1.2), no gene assigned.
- 2-Oxoglutarate + L-Aspartate ⇌ L-Glutamate + Oxaloacetate in the cytosol. Aspartate transaminase (EC 2.6.1.1), encoded by aspC.
- L-Asparagine + H2O → L-Aspartate + Ammonium in the periplasm. L-asparaginase (EC 3.5.1.38, 3.5.5.4, 3.5.1.1), encoded by ansB.
- 3-Methyl-2-oxobutanoate + L-Alanine → Pyruvate + L-Valine in the cytosol. Valine-pyruvate aminotransferase (EC 2.6.1.66), encoded by avtA.
- L-Aspartate + ATP + L-Glutamine + H2O → AMP + L-Asparagine + L-Glutamate + H+ + Diphosphate in the cytosol. Asparagine synthase (glutamine-hydrolysing) (EC 6.3.5.4), encoded by asnB.
- L-Asparagine + H2O → L-Aspartate + Ammonium in the cytosol. L-asparaginase (EC 3.5.1.38, 3.5.5.4, 3.5.1.1), encoded by ansA or ybiK or STM3598.
- L-Aspartate + ATP + Ammonium → AMP + L-Asparagine + H+ + Diphosphate in the cytosol. Asparagine synthetase (EC 6.3.1.1, 6.3.5.4), encoded by asnA.
- L-Aspartate → Fumarate + Ammonium in the cytosol. L-aspartase (EC 4.3.1.1), encoded by aspA.